A drug

Properties:
  Formula: C18H13ClFN3
  Exact mass: 325.0782
  Mol weight: 325.76

Efficacy:
  Anesthetic (intravenous), Anticonvulsant, Sedative-hypnotic

Pathways of the targets:
  Neuroactive ligand-receptor interaction (hsa04080)
  GABAergic synapse (hsa04727)

Metabolism:
  Enzyme: CYP3A4

Class:
  Neuropsychiatric agent
  DG01835  Benzodiazepine sedative-hypnotics
  DG01567  GABA-A receptor agonist
  DG03199  Antiepileptic agent
  Metabolizing enzyme substrate
  DG01633  CYP3A/CYP3A4 substrate
  DG02913  CYP3A4 substrate

The drug described above: Midazolam (JAN/USP/INN)
KEGG drug D00550
Also called: Dormicum (TN); Buccolam (TN); Nayzilam (TN)

Classification:
  Anatomical Therapeutic Chemical (ATC) classification > N NERVOUS SYSTEM > N05 PSYCHOLEPTICS > N05C HYPNOTICS AND SEDATIVES > N05CD Benzodiazepine derivatives > N05CD08 Midazolam
  Therapeutic category of drugs in Japan > 1  Agents affecting nervous system and sensory organs > 11  Agents affecting central nervous system > 112  Hypnotics and sedatives, anxiolytics > 1124  Benzodiazepins
  Therapeutic category of drugs in Japan > 1  Agents affecting nervous system and sensory organs > 11  Agents affecting central nervous system > 113  Antiepileptics > 1139  Others
  Drug groups > Neuropsychiatric agent > DG01835  Benzodiazepine sedative-hypnotics > DG00920  Midazolam
  Drug groups > Neuropsychiatric agent > DG01567  GABA-A receptor agonist > DG00920  Midazolam
  Drug groups > Neuropsychiatric agent > DG03199  Antiepileptic agent > DG00920  Midazolam
  Drug groups > Metabolizing enzyme substrate > DG01633  CYP3A/CYP3A4 substrate > DG02913  CYP3A4 substrate > DG00920  Midazolam
  Drug classes > Neuropsychiatric agent > DG03199  Antiepileptic agent
  Target-based classification of drugs > Ion channels > Ligand-gated ion channels > GABA (ionotropic) > GABR
  Drug metabolizing enzymes and transporters [br08309.html] > Drug metabolizing enzymes
  Narcotics and psychotropics in Japan [br08308.html] > Psychotropics by Cabinet order Article 3 (78 substances)

Comment:
  Benzodiazepine derivative
  Same as: C07524
  Therapeutic category: 1124 1139
  ATC code: N05CD08
  Chemical structure group: DG00920
  Product (DG00920): D00550<JP/US> D00696<US>

Cross-references:
  CAS: 59467-70-8
  PubChem: 7847616
  ChEBI: 6931
  PDB-CCD: 08J[PDBj]
  LigandBox: D00550
  NIKKAJI: J31.859K
